Compound: [Protein]-S8-aminomethyldihydrolipoyllysine
KEGG compound C01242
Also called: [H-protein]-S-aminomethyldihydrolipoyllysine; S-Aminomethyldihydrolipoylprotein; [Glycine-cleavage complex H protein]-S-aminomethyl-N6-dihydrolipoyl-L-lysine; [GCSH]-S-aminomethyl-N6-dihydrolipoyl-L-lysine; [GcvH]-S-aminomethyl-N6-dihydrolipoyl-L-lysine

## Properties
Formula: C9H19N2OS2R

## Reactions
Glycine + Lipoylprotein <=> [Protein]-S8-aminomethyldihydrolipoyllysine + CO2 (R03425, EC 1.4.4.2)
[Protein]-S8-aminomethyldihydrolipoyllysine + Tetrahydrofolate <=> Dihydrolipoylprotein + 5,10-Methylenetetrahydrofolate + Ammonia (R04125, EC 2.1.2.10)

## Pathways
Glycine, serine and threonine metabolism (map00260)
Lipoic acid metabolism (map00785)
Metabolic pathways (map01100)

## Modules
Glycine cleavage system (M00621)

## Comment
Generic compound in reaction hierarchy
The lipoyl-bearing H protein

## Cross-references
PubChem: 4463
ChEBI: 16882
